Regulon: PyrR regulon
Organism: Thermus thermophilus HB27
Source: RegPrecise 3
Regulator type: RNA regulatory element
Size: 4 genes in 1 operons
Method: comparative genomics reconstruction; positions are relative to the first gene's start codon
Biological process: Pyrimidine metabolism
Effector: PyrR
Regulator family: RF00515
Regulog: PyrR - Deinococcus-Thermus

Regulated operons:
Operon pyrR-pyrB-pyrC-TTC0425
  Element: GCCTTTAAACCGGTC... at -115 (score 29.6)
  pyrR (TTC0428): Uracil phosphoribosyltransferase (EC 2.4.2.9) / Pyrimidine operon regulatory protein PyrR
  pyrB (TTC0427): Aspartate carbamoyltransferase (EC 2.1.3.2)
  pyrC (TTC0426): Dihydroorotase (EC 3.5.2.3)
  TTC0425: Hypothetical conserved protein
